# indolyl-N-(sulfonatooxy)methanimidothioate sulfate/sulfur-lyase (nitrile-forming)
KEGG reaction R13794

## Equation
Indolyl-N-(sulfonatooxy)methanimidothioate <=> 3-Indoleacetonitrile + Sulfate + Sulfur

## Substrate-product pairs
  3-Indoleacetonitrile / Indolyl-N-(sulfonatooxy)methanimidothioate (RC03628)

## Pathways
  Glucosinolate metabolism (map00966)
  Biosynthesis of secondary metabolites (map01110)

## Orthologs
  thiohydroximate-O-sulfate sulfate/sulfur-lyase (nitrile-forming) (NSP, K26380): Arabidopsis NSP2, NSP3, NSP1, NSP4, NSP5

## References
  Kong XY et al. Characterization of recombinant nitrile-specifier proteins (NSPs) of Arabidopsis  thaliana: dependency on Fe(II) ions and the effect of glucosinolate substrate and  reaction conditions. Phytochemistry 84:7-17 (2012) PMID:22954730
